Biochemical master network with reactions for identified genes or enzyme activities in E
Metabolic Flux Ratio Analysis of Genetic and Environmental Modulations of Escherichia coli Central Carbon Metabolism. Uwe Sauer, et al. J Bacteriol. 1999 Nov;181(21):6679-6688. PMC94132, F1

Biochemical master network with reactions for identified genes or enzyme activities in E. coli. The information was compiled from the EcoCyc database () and other sources (, ). The reaction sets of glycolysis, the PP pathway, the TCA cycle (including the glyoxylate shunt), and C1 metabolism are shaded, and enzymes catalyzing key reactions are indicated in italics. The hatched arrow highlights the TCA cycle-replenishing anaplerotic reaction, and the broken arrows indicate the anaerobic pyruvate formate-lyase, which is interrupted in strain KO20. The grey arrows indicate the reactions catalyzed by the enzymes encoded on the pet operon of Z. mobilis. The intact carbon fragment patterns of boxed metabolites were directly determined by 13C-1H COSY of proteinogenic amino acids. Abbreviations: F6P, fructose-6-phosphate; Ru5P, ribulose-5-phosphate; X5P, xylulose-5-phosphate; E4P, erythrose-4-phosphate; S7P, seduheptulose-7-phosphate; PGA, 3-phosphoglycerate; SER, serine; GLY, glycine; AAD, acetaldehyde; CIT, citrate; ICT, isocitrate; OGA, oxoglutarate; SUC, succinate; GOX, glyoxylate; and DH, dehydrogenase.
